SUMO3
Organism: Homo sapiens

Complexes listed under this subunit:
- SUMO3, SENP1 [PDB; PDB:6nnq]
- SUMO3 x3, SENP2 x3 [PDB; PDB:2io1]
- SUMO3 x2, SENP7 x2 [PDB; PDB:7r2e]
- SUMO3 x2, USPL1 x2 [PDB; PDB:7zju]
- SUMO3 x2, SENP5 x2 [PDB; PDB:9gnn]